Regulator: STAT3 (signal transducer and activator of transcription 3) (part 5 of 5)
Species: Homo sapiens
Database: CollecTRI2
Regulator class: DNA-binding transcription factor
Content: signed links from curated resources and from text mining of abstracts (ExTRI2); counts in brackets are statements of an increase or a decrease

Repressed targets, continued:
- MEF2A: ExTRI2; PMID 29079193
- ELN: ExTRI2 (2 up, 2 down); PMID 31461977
- MIR200C: ExTRI2 (0 up, 4 down); PMID 37807322, 29593314
- TXNRD1: ExTRI2 (1 up, 1 down); PMID 32863208
- BLCAP: ExTRI2; PMID 28455960, 35574370
- CBL: ExTRI2; PMID 31663116
- MIR100: ExTRI2; PMID 28569396
- PAX8: ExTRI2; PMID 37260320
- MAP1LC3B: ExTRI2; PMID 35057825
- ETNPPL: ExTRI2; PMID 32218467
- CALR (calreticulin): ExTRI2 (0 up, 3 down); PMID 37209991, 35665592, 25962106
- GATA3: ExTRI2; PMID 27474166
- GCG: ExTRI2 (4 up, 2 down); PMID 21234744, 31426028, 36496541, 18268048, 37380017
- HIC1: ExTRI2; PMID 31795965
- MIR122: ExTRI2 (0 up, 5 down); PMID 26657215, 31547152
- HDAC1: ExTRI2; PMID 30913399
- NME1: ExTRI2, TRRUST, NTNU Curated (3 up, 3 down); PMID 23583378, 22364921
- ADIPOQ: ExTRI2, NTNU Curated (1 up, 2 down); PMID 23255598, 38003534, 17327450
- LGR5: ExTRI2 (3 up, 2 down); PMID 27049829, 30026553, 36921315, 25625841
- PCDH7: ExTRI2; PMID 12221085
- GADD45B: ExTRI2, NTNU Curated (0 up, 7 down); PMID 23939942
- CIITA: ExTRI2, NTNU Curated (4 up, 1 down); PMID 12847226
- KIR2DL3: ExTRI2; PMID 31212870
- APAF1: ExTRI2; PMID 29245928
- TFAM: ExTRI2; PMID 34160895, 34857889
- KHDRBS1: ExTRI2 (0 up, 2 down); PMID 30913399
- CLOCK: ExTRI2; PMID 31982773, 31585206
- MITF: ExTRI2 (1 up, 4 down); PMID 33323974, 21519923, 11709556, 19074888, 11830592
- FCER1A: ExTRI2; PMID 18292506
- GNLY: ExTRI2; PMID 35465350
- ACOX1: GEREDB; PMID 19258740
- CCL22: ExTRI2; PMID 34654687
- PAX6: ExTRI2; PMID 12716946
- SRGN: ExTRI2 (0 up, 2 down); PMID 35562411, 36775421
- SLC5A8: ExTRI2; PMID 36585857
- CYP3A4: ExTRI2 (0 up, 2 down); PMID 32234672, 12354697
- ASCL1: ExTRI2 (1 up, 1 down); PMID 23971732, 33636226
- B3GALT5: ExTRI2; PMID 31936807
- HNF4A: ExTRI2 (2 up, 4 down); PMID 26657215, 31547152, 32545625, 37993018
- MIR34A: ExTRI2 (0 up, 10 down); PMID 32304779, 24642471, 29113265, 32602014, 27268916, 32391256, 36413402, 28988111 and 3 more
- DIO1: ExTRI2; PMID 36585857
- PCK1: ExTRI2 (0 up, 3 down); PMID 28273928, 19264844, 19549853
- RAB17: ExTRI2; PMID 31841274
- DDIT3: ExTRI2, TRRUST (3 up, 6 down); PMID 23288901, 32714202, 26170952, 25868979, 34744770, 33893593, 34488550
- IL13RA2: ExTRI2 (1 up, 2 down); PMID 31010051
- CGB5: ExTRI2; PMID 25713425
- COL18A1: ExTRI2; PMID 23463096
- TGFBR1: ExTRI2 (1 up, 1 down); PMID 34394075, 37194022
- IFIT2: ExTRI2; PMID 29254221
- CTSD: ExTRI2; PMID 32529705
- SLC39A5: ExTRI2; PMID 37380017
- ZNF148: ExTRI2; PMID 14712222
- BACH2: ExTRI2; PMID 34066151
- PAX3: ExTRI2, TRRUST (3 up, 2 down); PMID 19074888, 21997191, 31491724
- NDRG2: ExTRI2 (1 up, 1 down); PMID 30206227, 26414218
- NEUROG2: ExTRI2 (1 up, 1 down); PMID 23971732, 33636226
- BMPR2: ExTRI2, GEREDB, NTNU Curated (1 up, 10 down); PMID 19390056, 34502015, 35906391, 23525442, 28187784, 25486498, 24933422
- GSN: ExTRI2; PMID 28835422
- COL11A2: ExTRI2; PMID 33798506
- ANXA3: ExTRI2; PMID 30913399
- FGA: ExTRI2, TFactS (1 up, 1 down); PMID 16524883, 36277748
- SCNN1A: ExTRI2 (0 up, 2 down); PMID 11390395, 37373270
- BAX (BCL2 associated X, apoptosis regulator): ExTRI2, GEREDB (15 up, 33 down); PMID 20422978, 17089128, 28053540, 33123268, 25634668, 18172861, 30368518, 33035520 and 57 more
- PIK3CG: ExTRI2; PMID 37379367, 21368653
- IL12B: ExTRI2, CytReg, NTNU Curated (2 up, 9 down); PMID 15251981, 19185846, 21566115, 28290522, 23967307, 25931145, 28828629
- FTO (FTO alpha-ketoglutarate dependent dioxygenase): ExTRI2, NTNU Curated (1 up, 2 down); PMID 24345215, 21267512, 34076564
- PPARA: ExTRI2, TRRUST, NTNU Curated (3 up, 2 down); PMID 24242046, 37827328
- IRF9: ExTRI2 (5 up, 2 down); PMID 30679726, 36185620, 30134804, 29295936
- AGRP (agouti related neuropeptide): ExTRI2, NTNU Curated (6 up, 5 down); PMID 16709597, 16604086, 21048357, 31592599, 22325091, 30865888, 30383868, 18316029 and 3 more
- LIPG: ExTRI2; PMID 23064197
- TNS3: ExTRI2; PMID 26852686
- GATA6: ExTRI2 (1 up, 2 down); PMID 33859766, 27598141, 33274004
- LDLRAP1: ExTRI2; PMID 31077613
- RALA: ExTRI2 (1 up, 1 down); PMID 11432872
- DAPK1: ExTRI2, NTNU Curated (0 up, 5 down); PMID 23438478, 24217921, 33230258
- MIRLET7C: ExTRI2; PMID 31102664
- HNF1A (HNF1 homeobox A): ExTRI2 (3 up, 1 down); PMID 30404566, 31223625, 26169608
- CYP2B6: ExTRI2; PMID 32234672
- GLUL: ExTRI2; PMID 36645345
- FGFR1: ExTRI2 (1 up, 1 down); PMID 37496658, 25594045
- ALYREF: ExTRI2; PMID 21321532
- MIR219A1: ExTRI2; PMID 21765024
- IRF8: ExTRI2 (1 up, 4 down); PMID 24810486, 32209360, 34066151, 30540937
- MUL1: ExTRI2 (1 up, 1 down); PMID 33805945, 32101031
- NKX2-1: ExTRI2; PMID 37260320
- ZNF32: ExTRI2; PMID 27329259
- CD38: ExTRI2 (0 up, 3 down); PMID 32844992
- CLDN1: ExTRI2 (0 up, 7 down); PMID 29534857, 35065132, 34194568, 28617312, 29129493, 37784173
- GDE1 (glycerophosphodiester phosphodiesterase 1): ExTRI2 (1 up, 1 down); PMID 22583478, 28728223
- FSHR: ExTRI2; PMID 36202220
- NDUFA13: ExTRI2 (1 up, 2 down); PMID 37118800, 27677346, 27167343, 25242535
- DES: ExTRI2; PMID 28245285
- RFX1 (regulatory factor X1): ExTRI2 (0 up, 2 down); PMID 29422534
- VDR (vitamin D receptor): ExTRI2, TRRUST (1 up, 3 down); PMID 23424038, 20974859
- PDIA3: ExTRI2 (1 up, 2 down); PMID 35665592, 30720090, 10464281, 31747963
- CXCR6: ExTRI2, NTNU Curated (1 up, 3 down); PMID 23142594
- MIR141: ExTRI2; PMID 32015100
- PTPRO: ExTRI2 (0 up, 3 down); PMID 32581055
- MIR34B (microRNA 34b): ExTRI2 (2 up, 1 down); PMID 31220137
- TET3: ExTRI2; PMID 30763768, 31165348
- PPARG: ExTRI2 (2 up, 3 down); PMID 29018784, 34445309, 34174290, 37837628, 23525442
- BRCA1: ExTRI2, GEREDB (1 up, 1 down); PMID 11163768, 28327001
- KLRK1: ExTRI2, NTNU Curated (7 up, 4 down); PMID 24891320, 28338101, 28123894, 31212870, 31324197, 36446385, 26692928
- DUSP2: ExTRI2 (0 up, 2 down); PMID 29534174
- PFKP: ExTRI2 (1 up, 1 down); PMID 36660859, 37407568
- PDPK1: ExTRI2 (1 up, 1 down); PMID 29073620
- XRCC5: ExTRI2 (1 up, 1 down); PMID 24812279
- GPX3: ExTRI2; PMID 37884167
- GATA1: ExTRI2 (1 up, 1 down); PMID 29993142, 27086927
- MMP12: ExTRI2 (1 up, 1 down); PMID 24101903, 21440540, 35977090
- ATP6V0A2: ExTRI2; PMID 26418031
- TAX1BP1 (Tax1 binding protein 1): ExTRI2 (0 up, 2 down); PMID 38065272
- ULBP1: ExTRI2; PMID 33283701
- ULK2: ExTRI2; PMID 25555814
- NLRC3: ExTRI2; PMID 32584509
- MIR144: ExTRI2; PMID 29791864
- STAT1: ExTRI2, TRRUST, SIGNOR, NTNU Curated, DoRothEA_A (18 up, 14 down); PMID 22693070, 30555257, 27191495, 36185620, 9551929, 32292520, 31293595, 35507130 and 14 more
- AADAC (arylacetamide deacetylase): ExTRI2 (2 up, 1 down); PMID 30825385
- TNFRSF25 (TNF receptor superfamily member 25): ExTRI2 (1 up, 2 down); PMID 26474284, 25083589
- PIAS3 (protein inhibitor of activated STAT 3): ExTRI2, TRRUST (2 up, 11 down); PMID 14630083, 30054984, 16098628, 34956461, 37298405, 25624051, 29280516, 10598581 and 5 more
- MSI1 (musashi RNA binding protein 1): ExTRI2 (1 up, 1 down); PMID 33576874, 29203393
- HMOX2: ExTRI2; PMID 31215802
- RB1 (RB transcriptional corepressor 1): ExTRI2, Pavlidis2021 (0 up, 2 down); PMID 23874455, 37488242
- CASP8: ExTRI2; PMID 14523036
- FUT1: ExTRI2; PMID 21365246
- EGR2: ExTRI2 (1 up, 1 down); PMID 33099163, 23349024
- ITGA5: ExTRI2 (1 up, 1 down); PMID 30156908, 37203390
- LGALS3BP: ExTRI2, TRRUST, NTNU Curated (0 up, 7 down); PMID 18594176
- NPHS1: ExTRI2; PMID 31007753
- MCAM: ExTRI2; PMID 37308559
- BTRC: ExTRI2; PMID 33805945
- NKILA: ExTRI2; PMID 31934087
- RPS6: ExTRI2 (1 up, 1 down); PMID 28122601, 32246865
- CXCL9 (C-X-C motif chemokine ligand 9): ExTRI2, CytReg (4 up, 4 down); PMID 9680354, 37365574, 16571725, 34859389, 25312760, 26208907, 26134945, 27617644
- IL27: ExTRI2 (0 up, 2 down); PMID 25348624
- FOXO1: ExTRI2, NTNU Curated (6 up, 7 down); PMID 21730069, 35906096, 28223425, 31750256, 34557422, 37671837, 32909215, 34265073 and 2 more
- GLIS3: ExTRI2; PMID 36585857
- RAB27A: ExTRI2; PMID 23630344, 29636548
- NR4A3: ExTRI2 (0 up, 5 down); PMID 27528092, 34657447, 30227111
- SETD7: ExTRI2; PMID 32323737
- BNIP3: ExTRI2 (2 up, 1 down); PMID 25951043, 24462646, 26929598
- DUOXA2 (dual oxidase maturation factor 2): ExTRI2; PMID 36585857
- BRMS1: ExTRI2; PMID 25854163
- HFM1: ExTRI2; PMID 28560754
- SLCO1B3: ExTRI2; PMID 37146714
- FOXG1: ExTRI2; PMID 26212250
- E2F1: ExTRI2 (1 up, 1 down); PMID 35155249, 26814430, 26948077
- NR0B2: ExTRI2 (6 up, 8 down); PMID 36848082, 27735939, 35752008, 37298405, 26466521, 19393833, 18502033, 28910973 and 5 more
- TP53: ExTRI2, TRRUST, NTNU Curated, Pavlidis2021, DoRothEA_A (7 up, 37 down); PMID 20043094, 16107692, 23874455, 22303479, 28178652, 25462562, 30344711, 25323535 and 34 more
- UCP1: ExTRI2 (3 up, 3 down); PMID 35598846, 37833215, 29934048, 28288167, 34174290
- KIT: ExTRI2; PMID 34390446, 24853489, 28869603
- TRPM3: ExTRI2; PMID 24321270, 28388577
- NRF1: ExTRI2; PMID 24496235
- SSBP1: ExTRI2 (1 up, 1 down); PMID 37501645, 30415472
- SEMA6D: ExTRI2; PMID 32492770
- ITPR3 (inositol 1,4,5-trisphosphate receptor type 3): ExTRI2 (3 up, 2 down); PMID 30042492, 23238822
- BMF: ExTRI2 (0 up, 2 down); PMID 25321483
- NEK9: ExTRI2 (1 up, 1 down); PMID 33500736
- BCL2L11: ExTRI2 (3 up, 4 down); PMID 25174872, 21444672, 21415216, 22240786, 26981780, 29914872
- BTG2: ExTRI2 (0 up, 2 down); PMID 26738493
- MIR375: ExTRI2; PMID 25307786
- AANAT: ExTRI2 (1 up, 2 down); PMID 34685476
- CD80: ExTRI2 (1 up, 3 down); PMID 22403066, 36157880, 31072360, 24338929
- PIK3CD: ExTRI2; PMID 37379367
- MIR128-1: ExTRI2; PMID 33089914
- NCR3: ExTRI2; PMID 31324197
- DUSP10: ExTRI2 (0 up, 2 down); PMID 33232789
- SLC6A4: ExTRI2; PMID 25760924, 26177279, 35300211
- MIR155HG: ExTRI2, NTNU Curated (0 up, 2 down); PMID 20435894, 23676217
- CST3: ExTRI2, GEREDB (0 up, 3 down); PMID 16286017
- IRF7: ExTRI2; PMID 29295936
- DDIT4: ExTRI2 (0 up, 10 down); PMID 36380685, 27094713, 36715132, 37673039
- MAPK1: ExTRI2 (2 up, 8 down); PMID 16788692, 15671148, 20008137, 30852762, 26631322, 23172665, 36458801, 25383546 and 1 more
- MBP: ExTRI2; PMID 20514402
- SREBF1: ExTRI2, GEREDB, NTNU Curated (6 up, 18 down); PMID 16226915, 19913854, 15240880, 15913829, 19233843, 30502765, 28472825, 30179725 and 6 more
- SOST: ExTRI2; PMID 31025337
- SMARCA5: ExTRI2; PMID 36872061
- BAD: NTNU Curated; PMID 21730069
- HLA-C: ExTRI2; PMID 16287709
- REN: ExTRI2, GEREDB, NTNU Curated (1 up, 3 down); PMID 16959849, 26090220
- SLC9A8: ExTRI2; PMID 36583805
- PCAT29: ExTRI2 (0 up, 3 down); PMID 28467474
- BCAP31: ExTRI2 (0 up, 2 down); PMID 25348624
- PPARGC1B: ExTRI2; PMID 37549287
- MAS1L: ExTRI2; PMID 36925201
- IGFBP1: ExTRI2, NTNU Curated (3 up, 4 down); PMID 11134330, 30209296, 29073599
- CDH13: ExTRI2; PMID 12221085
- CNP: ExTRI2; PMID 24606160
- PTPN6: ExTRI2, TRRUST, NTNU Curated (2 up, 13 down); PMID 14630083, 16825495, 21792937, 15870198, 24058781, 18331586, 19103760, 28017654 and 6 more
- ZNF750: ExTRI2; PMID 37365152
- TIGIT: ExTRI2 (1 up, 1 down); PMID 29115974, 35465350
- RECK: ExTRI2, GOA, NTNU Curated (1 up, 10 down); PMID 23820254, 25571964, 23333463
- NOSTRIN: ExTRI2, NTNU Curated (0 up, 2 down); PMID 21183735
- SLC40A1 (solute carrier family 40 member 1): ExTRI2 (1 up, 4 down); PMID 28987816, 34034544, 35380825, 37967601
- ATG3 (autophagy related 3): ExTRI2; PMID 30913399
- ULK1: ExTRI2; PMID 35670018
- DSG3: ExTRI2 (1 up, 4 down); PMID 28469076, 37262304
- HTATIP2: ExTRI2; PMID 22922424
- DSC1: ExTRI2; PMID 32002586
- DPP4: ExTRI2; PMID 31849507
- G6PC1: ExTRI2, NTNU Curated (2 up, 7 down); PMID 19264844, 22318941, 23474485, 24410832, 30448236, 24593051, 19549853
- CRY2: ExTRI2 (0 up, 2 down); PMID 31982773
- BBC3: ExTRI2 (1 up, 3 down); PMID 31938117, 31582208, 29363716
- C11orf87: ExTRI2; PMID 33886682
- CDKN2A: ExTRI2 (0 up, 3 down); PMID 32015100, 26198641, 21520296, 20196786, 22328012, 25231991, 25695744
- UBTF: ExTRI2; PMID 17063482
- PEBP1: ExTRI2; PMID 29247827
- FOXA2 (forkhead box A2): ExTRI2 (0 up, 4 down); PMID 29456509, 25287927, 37664675
- MIR150: ExTRI2; PMID 26258416
- PGF: ExTRI2, TRRUST, NTNU Curated, DoRothEA_A (0 up, 2 down); PMID 23042533, 24853489
- PPARGC1A: ExTRI2, GEREDB (2 up, 6 down); PMID 14716305, 37925944, 36733489, 30144531, 24496235, 35235343, 31164200
- FLG: ExTRI2 (3 up, 9 down); PMID 29528494, 35189126, 26026341, 26867960, 29247241, 33321923, 38053996, 34293350 and 3 more
- CYCS: ExTRI2; PMID 23313376
- TP73: ExTRI2; PMID 36656267
- CES3: ExTRI2; PMID 23140643
- ACTR2: ExTRI2; PMID 36471113
- BMPER: ExTRI2 (0 up, 2 down); PMID 36305971
- MAPK3 (mitogen-activated protein kinase 3): ExTRI2; PMID 15671148
- PRKCB: ExTRI2, NTNU Curated; PMID 24550541, 28233872
- ID3: ExTRI2; PMID 31491724
- RIGI: ExTRI2 (0 up, 3 down); PMID 32152220, 36004488
- GPC6: ExTRI2; PMID 34122124
- CKM: ExTRI2; PMID 15843032
- CDKN2B: ExTRI2 (1 up, 1 down); PMID 37783815
- PTPN1: ExTRI2; PMID 34657149
- VASP: ExTRI2 (1 up, 1 down); PMID 31257464, 16804520
- IL9: ExTRI2 (4 up, 4 down); PMID 29658610, 26976954, 28137893, 30030006, 35685482
- BTF3: ExTRI2; PMID 28276310
- CTSS: ExTRI2 (4 up, 3 down); PMID 35167945, 31461977, 20356901, 16286017
- MNX1: ExTRI2; PMID 24945434
- CLCA2: ExTRI2 (0 up, 2 down); PMID 27711075
- TXNIP: ExTRI2 (1 up, 1 down); PMID 30171737, 35640677
- CYP2C19: ExTRI2; PMID 37766511
- CXCR3: ExTRI2 (3 up, 6 down); PMID 32503584, 26025380, 32024640, 30820808, 28977795, 37467837
- MIR145: ExTRI2; PMID 24535036
- CPAP: ExTRI2; PMID 28039301
- OLFM4 (olfactomedin 4): ExTRI2; PMID 29203393
- SLC39A10: ExTRI2 (1 up, 1 down); PMID 36804016
- CFTR: ExTRI2; PMID 36048831
- LRRC32: ExTRI2; PMID 28039301
- AQP1: ExTRI2 (0 up, 2 down); PMID 25793528
- MIR425: ExTRI2 (0 up, 2 down); PMID 30038506
- WDR82: ExTRI2; PMID 33057139
- CLSPN: ExTRI2; PMID 24639502
- MIR506: ExTRI2; PMID 33666835
- PCK2 (phosphoenolpyruvate carboxykinase 2, mitochondrial): ExTRI2; PMID 19264844, 30448236
- CD86: ExTRI2 (1 up, 8 down); PMID 22403066, 26053099, 25412627, 24470500, 37982695, 36157880, 20804176, 24338929 and 1 more
- DLGAP2: ExTRI2 (0 up, 2 down); PMID 35871214
- BECN1: ExTRI2, NTNU Curated (0 up, 10 down); PMID 24760274, 35426771, 25951043, 26549519, 35067814, 36002676, 32910719, 34755577
- LXN: ExTRI2 (0 up, 3 down); PMID 25977172

Targets with no sign in the literature, given a positive sign by the database's default rules (223):
- ZDHHC15: ExTRI2; PMID 37161425
- CDC25B: ExTRI2; PMID 15030166
- SP5: ExTRI2; PMID 28961274
- SLC28A2 (solute carrier family 28 member 2): ExTRI2; PMID 17634277
- TNFRSF12A: ExTRI2; PMID 29724813
- SPRY1: ExTRI2; PMID 32243691
- HMGN4: ExTRI2; PMID 35792800
- CP: ExTRI2; PMID 36155972, 25555814
- GBX2: ExTRI2; PMID 23345404, 28848051
- MDM2: ExTRI2; PMID 27308625
- PAX7 (paired box 7): ExTRI2; PMID 27524611, 34206382
- PARN (poly(A)-specific ribonuclease): ExTRI2; PMID 37747775
- KPNB1: ExTRI2; PMID 32922661
- RHOC: ExTRI2; PMID 33082325
- YTHDF2: ExTRI2; PMID 36658237
- CCR2: ExTRI2; PMID 25460081, 15894583
- TRPM2: ExTRI2; PMID 32424838
- ACLY: ExTRI2; PMID 33991616
- KDM4B: ExTRI2; PMID 29633065
- PAX2: GEREDB; PMID 19517575
- TBXA2R: ExTRI2; PMID 31858582
- EIF4E: ExTRI2; PMID 27714564
- GOT2: ExTRI2; PMID 29666362
- IGF2BP1: ExTRI2; PMID 37095705
- MIR608: ExTRI2; PMID 32285690
- MAD1L1: NTNU Curated; PMID 21345218
- TSPYL5: ExTRI2; PMID 28196872
- MIR543: ExTRI2; PMID 31941838
- PLD1: ExTRI2; PMID 21916846
- YWHAG: ExTRI2; PMID 28745316
- MIR193A: ExTRI2; PMID 33718136
- KDM3A: ExTRI2; PMID 16988490
- NEK2: ExTRI2; PMID 35085605
- SMARCC2: ExTRI2; PMID 26121422
- VEGFB: TRRUST, DoRothEA_A; PMID 16899623, 21731766
- PICK1: ExTRI2; PMID 27381726
- KLF1: ExTRI2; PMID 25713074
- ZNF395: TFactS
- CTSL (cathepsin L): ExTRI2; PMID 25951043, 26069256
- JARID2: ExTRI2; PMID 37658635
- MIR769: ExTRI2; PMID 34481934
- HCRT: ExTRI2; PMID 10447804
- VPS37A: ExTRI2; PMID 36276496
- TGFBR2: ExTRI2; PMID 35565185, 34889901
- NOTCH4: ExTRI2; PMID 24853489
- PLA2G6: ExTRI2; PMID 24858037
- ANPEP: ExTRI2; PMID 24853489
- ATM: ExTRI2; PMID 31020420
- BMP4: ExTRI2; PMID 36373877
- NKX3-1: ExTRI2; PMID 26046794
- SOX13: ExTRI2; PMID 32111984
- IL3RA: GEREDB, NTNU Curated; PMID 14698140
- TAGLN2: ExTRI2; PMID 37560863
- LINC00473: ExTRI2; PMID 26947914
- WFDC21P: ExTRI2; PMID 29398326
- MAFB: ExTRI2, IntAct; PMID 24472656
- SLC9A1 (solute carrier family 9 member A1): ExTRI2; PMID 32904684
- NFAT5: ExTRI2; PMID 32922661
- OTX2: ExTRI2; PMID 33526924
- SOX18: ExTRI2; PMID 24853489
- PTPN9: ExTRI2; PMID 29456111
- KIRREL3: ExTRI2; PMID 35863131
- PYGB (glycogen phosphorylase B): ExTRI2; PMID 36050761
- FOXO4 (forkhead box O4): ExTRI2; PMID 32228643
- WDHD1: ExTRI2; PMID 33413624
- CCPG1 (cell cycle progression 1): ExTRI2; PMID 36769070
- AIF1: ExTRI2; PMID 36845964
- SMURF2: ExTRI2; PMID 32243691
- NPC1L1: ExTRI2; PMID 37370162
- FOXL2: ExTRI2; PMID 28677787, 31221094
- GYS1: ExTRI2; PMID 36050761
- LGALS7: ExTRI2; PMID 32474952
- MTTP: ExTRI2; PMID 32047110
- NFKB1: ExTRI2; PMID 25784959
- DIO3: ExTRI2; PMID 29510661
- FLOT2: ExTRI2; PMID 15894583
- SH3BP4: ExTRI2; PMID 26166822
- OLA1P2: ExTRI2; PMID 26898989
- PFKL: ExTRI2; PMID 24358789
- DICER1: ExTRI2; PMID 26965998
- ENSA: ExTRI2; PMID 35145111
- SIX1 (SIX homeobox 1): ExTRI2; PMID 32922661
- SLC17A6: ExTRI2; PMID 28965218
- TLR9: ExTRI2, GEREDB; PMID 17935227, 25047528
- DPYSL2: ExTRI2; PMID 36621846
- CSPG4: ExTRI2; PMID 26804026
- PCBP2: ExTRI2; PMID 25717101
- FBN1 (fibrillin 1): ExTRI2; PMID 36945115
- GPR65: ExTRI2; PMID 17634277
- NEDD4: ExTRI2; PMID 31451218
- CCT3: ExTRI2; PMID 31902948
- ARHGAP6: ExTRI2; PMID 33116826
- FTH1: ExTRI2; PMID 35483272
- KDM1A (lysine demethylase 1A): ExTRI2; PMID 37869646
- LPA: ExTRI2; PMID 25713100
- WWTR1: Pavlidis2021; PMID 23295773
- BST2: ExTRI2, NTNU Curated; PMID 23702480, 10329429
- CCN1: TRRUST; PMID 22401280
- PTK2B: ExTRI2; PMID 25648557
- PGK1: ExTRI2; PMID 34355433
- E2F8: ExTRI2; PMID 25892397
- STMN1: ExTRI2; PMID 28474672
- HSD17B2: ExTRI2; PMID 28831645
- ARPC1A: ExTRI2; PMID 35871131
- LDLR: ExTRI2; PMID 36376513
- RGS4: ExTRI2; PMID 34758335
- MXD1: ExTRI2, NTNU Curated; PMID 18203738, 21345218
- EIF6: HTRI; PMID 15451439
- TNC: ExTRI2; PMID 22140473
- LINC01615: ExTRI2; PMID 36120580
- STAP2: ExTRI2; PMID 12540842, 34193686
- MIR216A: ExTRI2; PMID 30061175
- CDK5: ExTRI2; PMID 26690371
- POLR3F: ExTRI2; PMID 22335949
- NPC1: ExTRI2; PMID 36551576
- KPNA2: ExTRI2; PMID 36578083
- SMARCA2: ExTRI2; PMID 26121422
- MIR383: ExTRI2; PMID 26261078
- PLG: ExTRI2; PMID 34833950
- NPEPPS: ExTRI2; PMID 24307657, 25970160
- FLOT1: ExTRI2; PMID 15894583
- RXRA (retinoid X receptor alpha): ExTRI2; PMID 29078168
- RIPK3: ExTRI2; PMID 30024306
- OXT: ExTRI2; PMID 31765660
- DISC1 (DISC1 scaffold protein): ExTRI2; PMID 31098296
- MELK: ExTRI2; PMID 35085605
- VIPR1: ExTRI2; PMID 7708752
- DLGAP5: ExTRI2; PMID 36155021
- CREM: ExTRI2; PMID 24051278
- HLA-A: ExTRI2; PMID 18069684
- MIR301B: ExTRI2; PMID 30479162
- GHRHR: ExTRI2; PMID 32657474
- NEUROD1: ExTRI2; PMID 30763768, 36078069
- ABCG1: ExTRI2; PMID 34445501
- CTNND1: ExTRI2; PMID 16641140
- ABCC4: ExTRI2; PMID 34079330
- DSCR8: ExTRI2; PMID 32984052
- KEAP1: ExTRI2; PMID 37759514
- SERPINB4 (serpin family B member 4): ExTRI2; PMID 36791109
- LILRB1: ExTRI2; PMID 35773961
- BTLA: ExTRI2; PMID 29353075
- IRF3: ExTRI2; PMID 37784937
- AKIRIN2: ExTRI2; PMID 30886152
- CIDEB: ExTRI2; PMID 26936111
- PGBD5: ExTRI2; PMID 24180413
- UPF3A: ExTRI2; PMID 29449694
- NR2C2: TRRUST; PMID 15764709
- CDH4: Pavlidis2021; PMID 23295773
- ITGA4: ExTRI2; PMID 34210352
- MYCT1: ExTRI2; PMID 33377576
- GAS6: ExTRI2; PMID 32298237
- NFKBIA: ExTRI2; PMID 26727576
- AGFG1 (ArfGAP with FG repeats 1): ExTRI2; PMID 29636548
- RRAS2: ExTRI2; PMID 29449694
- ATF2: ExTRI2; PMID 30728072
- CRYAB: ExTRI2; PMID 19538478
- TBC1D9: ExTRI2; PMID 31878027
- NDRG1: ExTRI2; PMID 36551576
- GABPA: ExTRI2, GEREDB; PMID 17194449
- CEP70: ExTRI2; PMID 29449694
- LYZ: ExTRI2; PMID 37428911
- NUCLEOLIN: ExTRI2; PMID 28478507
- PXN: ExTRI2; PMID 28468300
- RHPN1: ExTRI2; PMID 32099527
- RAB7B: ExTRI2; PMID 29636548
- TAP2: ExTRI2; PMID 17332298
- PROS1: TRRUST, NTNU Curated; PMID 16840717
- SETDB2: ExTRI2; PMID 34479991
- NTS: ExTRI2; PMID 16221860
- DDOST: ExTRI2; PMID 28465704
- ABCG2: ExTRI2; PMID 31810002
- DOK2: ExTRI2; PMID 30652956
- NORAD: ExTRI2; PMID 34077720
- BATF3: ExTRI2; PMID 32922661
- SECTM1: ExTRI2, NTNU Curated; PMID 21749909
- RAB14: ExTRI2; PMID 31364111
- PDK4: ExTRI2; PMID 32323921
- MAP3K3: ExTRI2; PMID 34333083
- CRTC2: ExTRI2; PMID 31026806
- CSN2 (casein beta): ExTRI2, NTNU Curated; PMID 7519723, 9195960, 17070988, 8621467
- IL31: ExTRI2; PMID 22578170
- ADRB1: ExTRI2; PMID 26628621
- METAP2: ExTRI2; PMID 24526833
- FAM3A: ExTRI2; PMID 30996264
- TCF3: ExTRI2; PMID 24909826
- MYT1: ExTRI2; PMID 28384648
- GABRA1 (gamma-aminobutyric acid type A receptor subunit alpha1): ExTRI2; PMID 24051278
- GABBR2 (gamma-aminobutyric acid type B receptor subunit 2): ExTRI2; PMID 37576707
- GALK1: ExTRI2; PMID 27250629
- SPIN2A: TFactS
- AGTR1: ExTRI2; PMID 37539550
- LPIN1: NTNU Curated; PMID 19434369
- ABCC3: ExTRI2; PMID 30221675
- WAS: ExTRI2; PMID 30510251
- SLC1A5: ExTRI2; PMID 34525179
- CTLA4: ExTRI2; PMID 33291616
- IFIT3 (interferon induced protein with tetratricopeptide repeats 3): ExTRI2; PMID 37846815
- EHHADH: TFactS
- GLIS2: ExTRI2; PMID 35884913
- IL15: ExTRI2; PMID 35920560
- WWOX: ExTRI2; PMID 25539992
- AKT3: ExTRI2; PMID 32909215
- TCF7L2: Pavlidis2021; PMID 23295773
- PTPN4: ExTRI2; PMID 36042375
- BRD2: ExTRI2; PMID 36793283
- MIR325 (microRNA 325): ExTRI2; PMID 37253918
- MIR1265: ExTRI2; PMID 35473503
- GAS5: ExTRI2; PMID 32661236
- LRRC31: ExTRI2; PMID 33113365
- MAP3K8: ExTRI2; PMID 30463015
- ACAN: ExTRI2; PMID 26546411
- SEC22B (SEC22 homolog B, vesicle trafficking protein): ExTRI2; PMID 35053345
- CHRNA5: ExTRI2; PMID 28750889
- WIPF1: ExTRI2; PMID 30510251
- NR4A2: ExTRI2; PMID 27318793
- MIR206: ExTRI2; PMID 37191314
- CDC25C (cell division cycle 25C): ExTRI2; PMID 31406162
- SLC9C1 (solute carrier family 9 member C1): ExTRI2; PMID 20553904
- GPM6A: ExTRI2; PMID 34347395
- PIK3C3: ExTRI2; PMID 25951043
- ROCK1: ExTRI2; PMID 32922661
- APOD: ExTRI2; PMID 24157812
- SFRP1: ExTRI2; PMID 37652141
